Organism: Hydrogenobaculum sp. (strain Y04AAS1)

Sub-pathway: L-leucine from 3-methyl-2-oxobutanoate
Step 2 of 4: 3-isopropylmalate dehydratase large subunit, gene leuC (HY04AAS1_0519), UniProt B4U7U5, EC 4.2.1.33
  (2R,3S)-3-isopropylmalate = (2S)-2-isopropylmalate [RHEA:32287]
  Cofactors: [4Fe-4S] cluster
  Evidence for the pathway: by sequence model
Step 2 of 4: 3-isopropylmalate dehydratase small subunit, gene leuD (HY04AAS1_0441), UniProt B4U7M0, EC 4.2.1.33
  (2R,3S)-3-isopropylmalate = (2S)-2-isopropylmalate [RHEA:32287]
  Evidence for the pathway: by sequence model

Pathway: L-leucine biosynthesis (amino-acid biosynthesis) in Hydrogenobaculum sp. (strain Y04AAS1).
